Menaquinone Biosynthesis via Futalosine

Functional roles, each with the reactions it catalyses.

5'-methylthioadenosine nucleosidase (EC 3.2.2.16)
  H2O + S-Adenosyl-homocysteine <=> Adenine + S-Ribosylhomocysteine (rxn00143)
  H2O + 5-Methylthioadenosine <=> Adenine + 5-Methylthio-D-ribose (rxn01021)
5'-methylthioadenosine phosphorylase (EC 2.4.2.28)
  Phosphate + 5-Methylthioadenosine <=> Adenine + methylthioribose-1-phosphate (rxn01022)
Adenosine deaminase (EC 3.5.4.4)
  H2O + H+ + Adenosine => NH3 + Inosine (rxn01137)
  H2O + H+ + Deoxyadenosine => NH3 + Deoxyinosine (rxn01858)
4-hydroxybenzoate polyprenyltransferase (EC 2.5.1.39)
  4-Hydroxybenzoate + Farnesylfarnesylgeraniol => PPi + 3-Octaprenyl-4-hydroxybenzoate (rxn03893)
  4-Hydroxybenzoate + Solanesyl diphosphate => PPi + Nonaprenyl-4-hydroxybenzoate (rxn05034)
3-polyprenyl-4-hydroxybenzoate carboxy-lyase (EC 4.1.1.-)
  H+ + 3-Octaprenyl-4-hydroxybenzoate => CO2 + 2-Octaprenylphenol (rxn03393)
3-polyprenyl-4-hydroxybenzoate carboxy-lyase UbiX (EC 4.1.1.-)
  H+ + 3-Octaprenyl-4-hydroxybenzoate => CO2 + 2-Octaprenylphenol (rxn03393)

Class: Cofactors, Vitamins, Prosthetic Groups, Pigments > Quinone cofactors